Pathway figure: Transcriptomic and metabolomic analyses of root responses in Indigofera stachyodes seedlings under drought stress: a medicinal plant native to karst mountainous regions
Paper: Transcriptomic and metabolomic analyses of root responses in Indigofera stachyodes seedlings under drought stress: a medicinal plant native to karst mountainous regions. Qingqing Ye, et al. Front Plant Sci. 2025;16(NA). PMC12259631, F10

Caption: The expression levels of DEGs and DEMs in the isoflavone biosynthesis pathway
